MAPK7: pathway-derived functional interactions
Reactome functional interaction network. Organism: Homo sapiens.

MAPK7 acts on [activation, catalysis] MEF2C, RPS6KA1.
MAPK7 acts on [catalysis] ELK1, ELK4, MAPKAPK2, MEF2A, MKNK1, MKNK2, RPS6KA2, RPS6KA3, RPS6KA6, SPI1, SPIC, STAT1, STAT3, STAT4, STAT5A, STAT5B, STAT6.
MAPK7 is acted on by [activation, catalysis] MAP2K5.
MAPK7 is acted on by [catalysis] DUSP4, DUSP6, DUSP7, PPP2R5D, SNCA.
MAPK7 is functionally linked, without direction, to [catalysis, inhibition] DUSP3.
MAPK7 is functionally linked, without direction, to [same complex, shared input] ARTN, GDNF, GFRA1, GFRA2, GFRA3, GFRA4, NRTN, PSPN, RET.
MAPK7 is inhibited by (-) [inhibition] VRK3.